MNXR134542: reaction in the MetaNetX namespace

Reaction: 6-Oxo-2-hydroxy-7-(4'-chlorophenyl)-3,8,8-trichloroocta-2E,4E,7E- trienoate + chloride + H2O = 2-Hydroxy-3-chloropenta-2,4-dienoate + 2-(4'-Chlorophenyl)-3,3-dichloropropenoate
Not balanced or not checked.
Compounds:
- 6-Oxo-2-hydroxy-7-(4'-chlorophenyl)-3,8,8-trichloroocta-2E,4E,7E- trienoate (MNXM1369029; seedM:cpd04049), C14H7Cl4O4, charge -1, SMILES O=C([O-])C(=O)C(Cl)=CCC(=O)C(C1=CC=C(Cl)C=C1)=C(Cl)Cl
- chloride (MNXM735978; chebi:17996), Cl, charge -1, SMILES [Cl-]
- H2O (WATER; mnx:WATER), H2O, charge 0, SMILES [H]O[H]
- 2-Hydroxy-3-chloropenta-2,4-dienoate (MNXM1370859; seedM:cpd08208), C5H4ClO3, charge -1, SMILES C=CC(Cl)C(=O)C(=O)[O-]
- 2-(4'-Chlorophenyl)-3,3-dichloropropenoate (MNXM4963; keggC:C06646), C9H5Cl3O2, charge 0, SMILES O=C(O)C(C1=CC=C(Cl)C=C1)=C(Cl)Cl
EC numbers: 3.7.1.-

The same reaction in each source database:
- ModelSEED rxn03664: H2O + Cl- + 6-Oxo-2-hydroxy-7-(4'-chlorophenyl)-3,8,8-trichloroocta-2E,4E,7E- trienoate = 2-(4'-Chlorophenyl)-3,3-dichloropropenoate + 2-Hydroxy-3-chloropenta-2,4-dienoate
